stilbene oxide
Drosophila melanogaster, Comparative Toxicogenomics Database, MeSH C025906

Stilbene oxide results in increased expression of mRNA:
- Cyp6a2 (PMID 20582327)

Interactions in context:
- JHEH2 protein results in increased metabolism of stilbene oxide (PMID 14622257)
